An enzyme

[Reaction]
- [apoaequorin] + coelenterazine + O2 + 3 Ca2+ = [excited state blue fluorescent protein] + CO2 (overall reaction)
- (1a) [apoaequorin] + coelenterazine = [apoaequorin containing coelenterazine]
- (1b) [apoaequorin containing coelenterazine] + O2 = [this enzyme]
- (1c) [this enzyme] + 3 Ca2+ = [this enzyme] 1,2-dioxetan-3-one
- (1d) [this enzyme] 1,2-dioxetan-3-one = [excited state blue fluorescent protein] + CO2

[Substrates]
- apoaequorin; coelenterazine; O2; Ca2+; apoaequorin containing coelenterazine; this enzyme; [this enzyme] 1,2-dioxetan-3-one

[Products]
- excited state blue fluorescent protein; CO2; apoaequorin containing coelenterazine; this enzyme; [this enzyme] 1,2-dioxetan-3-one

Name of this enzyme: calcium-regulated photoprotein
EC 1.13.12.24
Class: Oxidoreductases > Acting on single donors with incorporation of molecular oxygen (oxygenases) > With incorporation of one atom of oxygen (internal monooxygenases or internal mixed-function oxidases)
Systematic name: coelenterazine:oxygen 2-oxidoreductase (decarboxylating, calcium-dependent)
Also called: Ca2+-regulated photoprotein; calcium-activated photoprotein; aequorin; obelin; halistaurin; mitrocomin; phialidin; clytin; mnemiopsin; berovin

[Comment]
- Ca2+-regulated photoproteins are found in a variety of bioluminescent marine organisms, mostly coelenterates, and are responsible for their light emission. The best studied enzyme is from the jellyfish Aequorea victoria. The enzyme tightly binds the imidazolopyrazinone derivative coelenterazine, which is then peroxidized by oxygen. The hydroperoxide is stably bound until three Ca2+ ions bind to the protein, inducing a structural change that results in the formation of a 1,2-dioxetan-3-one ring, followed by decarboxylation and generation of a protein-bound coelenteramide in an excited state. The calcium-bound protein-product complex is known as a blue fluorescent protein. In vivo the energy is transferred to a green fluorescent protein (GFP) by Forster resonance energy transfer. In vitro, in the absence of GFP, coelenteramide emits a photon of blue light while returning to its ground state.

[Orthologs]
- calcium-regulated photoprotein (Aequorin, K22619)

[History]
- EC 1.13.12.24 created 2018

[References]
- Shimomura O et al. Purification and properties of aequorin, a bio-(chemi-) luminescent protein from the jellyfish, Aequorea aequorea. Fed Proc 21:401 (1962)
- Morise H et al. Intermolecular energy transfer in the bioluminescent system of Aequorea. Biochemistry 13:2656-62 (1974) PMID:4151620
- Inouye S et al. Cloning and sequence analysis of cDNA for the luminescent protein aequorin. Proc Natl Acad Sci U S A 82:3154-8 (1985) PMID:3858813
- Head JF et al. The crystal structure of the photoprotein aequorin at 2.3 A resolution. Nature 405:372-6 (2000) PMID:10830969
- Deng L et al. All three Ca2+-binding loops of photoproteins bind calcium ions: the crystal structures of calcium-loaded apo-aequorin and apo-obelin. Protein Sci 14:663-75 (2005) PMID:15689515
